Reaction: CTP + H(+) + 2-C-methyl-D-erythritol 4-phosphate = diphosphate + 4-CDP-2-C-methyl-D-erythritol
Mass and charge balanced.
Compounds:
- CTP (MNXM1103718; chebi:37563), C9H12N3O14P3, charge -4, SMILES NC1=NC(=O)N([C@@H]2O[C@H](COP(=O)([O-])OP(=O)([O-])OP(=O)([O-])[O-])[C@@H](O)[C@H]2O)C=C1
- H(+) (MNXM1; mnx:PROTON), H, charge 1, SMILES [H+]
- 2-C-methyl-D-erythritol 4-phosphate (MNXM730435; chebi:58262), C5H11O7P, charge -2, SMILES C[C@](O)(CO)[C@H](O)COP(=O)([O-])[O-]
- diphosphate (MNXM11; chebi:33019), HO7P2, charge -3, SMILES [H]OP(=O)([O-])OP(=O)([O-])[O-]
- 4-CDP-2-C-methyl-D-erythritol (MNXM730948; chebi:57823), C14H23N3O14P2, charge -2, SMILES C[C@](O)(CO)[C@H](O)COP(=O)([O-])OP(=O)([O-])OC[C@H]1O[C@@H](N2C=CC(N)=NC2=O)[C@H](O)[C@@H]1O

The same reaction in each source database:
- BiGG: 4-(cytidine 5'-diphospho)-2-C-methyl-D-erythritol + Diphosphate = 2-C-methyl-D-erythritol 4-phosphate + CTP C9H12N3O14P3
- BiGG: 4-(cytidine 5'-diphospho)-2-C-methyl-D-erythritol + Diphosphate = 2-C-methyl-D-erythritol 4-phosphate + CTP C9H12N3O14P3 + H+
- KEGG: 2-C-Methyl-D-erythritol 4-phosphate + CTP <=> 4-(Cytidine 5'-diphospho)-2-C-methyl-D-erythritol + Diphosphate
- MetaCyc: H+ + 2-C-methyl-D-erythritol 4-phosphate + CTP => 4-(cytidine 5'-diphospho)-2-C-methyl-D-erythritol + diphosphate
- Rhea: 2-C-methyl-D-erythritol 4-phosphate + CTP + H(+) = 4-CDP-2-C-methyl-D-erythritol + diphosphate
- SABIO-RK: CTP + 2-C-Methyl-D-erythritol 4-phosphate = Diphosphate + 4-(Cytidine 5'-diphospho)-2-C-methyl-D-erythritol
- ModelSEED: CTP + 2-C-methyl-D-erythritol4-phosphate = PPi + 4--cytidine5-diphospho-2-C-methyl-D-erythritol
- VMH: h + CTP + 2-C-methyl-D-erythritol 4-phosphate => Diphosphate + 4-(cytidine 5-diphospho)-2-C-methyl-D-erythritol

Names: 2-C-methyl-D-erythritol 4-phosphate cytidylyltransferase; CTP: 2-C-methyl-D-erythritol 4-phosphate cytidylyltransferase; 4-diphosphocytidyl-2-methylerithritol synthase (sugar nucleotide phosphorylase family); CTP: 2-C-Methyl-D-erythritol 4-phosphate cytidylyltransferase; 2-C-methyl-D-erythritol4-phosphatecytidylyltransferase; 4-diphosphocytidyl-2C-methyl-D-erythritol synthase; CTP:2-C-methyl-D-erythritol 4-phosphate cytidylyltransferase; MCT; MEP cytidylyltransferase; R05633; 2.7.7.60-RXN.d
EC numbers: 2.7.7.60 (2-C-methyl-D-erythritol 4-phosphate cytidylyltransferase)
Source identifiers: BiGG CMS, BiGG CMS_h, BiGG MEPCT, BiGG MEPCT_1, KEGG R05633, MetaCyc 2.7.7.60-RXN, Rhea 13429, SABIO-RK 5231, ModelSEED rxn03907, ModelSEED rxn27529, VMH MEPCT
MetaNetX MNXR153215
